PurR - Pasteurellales
Pasteurellales, RegPrecise 3

Biological process: Purine metabolism
Effector: Hypoxanthine; Guanine
Regulator family: LacI
Regulator type: Transcription factor
Regulation mode: repressor
Genomes: Haemophilus influenzae Rd KW20 (14 genes); Mannheimia succiniciproducens MBEL55E (15 genes); Haemophilus somnus 2336 (11 genes); Haemophilus ducreyi 35000HP (8 genes); Pasteurella multocida subsp. multocida str. Pm70 (16 genes); Actinobacillus succinogenes 130Z (13 genes); Actinobacillus pleuropneumoniae serovar 7 str. AP76 (13 genes); Haemophilus parasuis SH0165 (14 genes); Aggregatibacter aphrophilus NJ8700 (13 genes)
Most common sites: ACGCAAACGTTTTCTT, ACGCAAACGTTTGCTT, AAGCAAACGTTTGCGT, ATGCAAACGTTTGCGT, TCGCAAACGTTTGCTT, TCGCAAACGATTACGT

Regulated gene orthologs, most conserved first:
- cvpA (Colicin V production protein): 9 of 9 genomes (HI1206, MS1002, HSM_1395, HD1208, PM0702, Asuc_1709, APP7_0448, HAPS_0698, NT05HA_0946)
- purE (Phosphoribosylaminoimidazole carboxylase catalytic subunit (EC 4.1.1.21)): 9 of 9 genomes (HI1615, MS1033, HSM_1081, HD1424, PM0619, Asuc_1572, APP7_0699, HAPS_0494, NT05HA_0780)
- purH (IMP cyclohydrolase (EC 3.5.4.10) / Phosphoribosylaminoimidazolecarboxamide formyltransferase (EC 2.1.2.3)): 9 of 9 genomes (HI0887, MS1297, HSM_0385, HD1703, PM0222, Asuc_1147, APP7_1011, HAPS_0034, NT05HA_1329)
- purC (Phosphoribosylaminoimidazole-succinocarboxamide synthase (EC 6.3.2.6)): 8 of 9 genomes (HI1726, MS1481, HSM_0251, PM0815, Asuc_0983, APP7_2105, HAPS_1463, NT05HA_0418)
- purF (Amidophosphoribosyltransferase (EC 2.4.2.14)): 8 of 9 genomes (HI1207, MS1003, HSM_1394, PM0701, Asuc_1708, APP7_0449, HAPS_0697, NT05HA_0945)
- purK (Phosphoribosylaminoimidazole carboxylase ATPase subunit (EC 4.1.1.21)): 8 of 9 genomes (HI1616, MS1032, HD1423, PM0620, Asuc_1573, APP7_0701, HAPS_0496, NT05HA_0781)
- yjcD (Prediceted xanthine/uracil permease): 7 of 9 genomes (HI0125, MS0802, HSM_0952, PM0287, APP7_1129, HAPS_0140, NT05HA_0456)
- purL (Phosphoribosylformylglycinamidine synthase, synthetase subunit (EC 6.3.5.3) / Phosphoribosylformylglycinamidine synthase, glutamine amidotransferase subunit (EC 6.3.5.3)): 7 of 9 genomes (MS1806, HSM_0498, PM1085, Asuc_0422, APP7_1743, HAPS_1978, NT05HA_1480)
- rpiA (Ribose 5-phosphate isomerase A (EC 5.3.1.6)): 6 of 9 genomes (HI0464, MS1744, PM1670, Asuc_1870, HAPS_1044, NT05HA_2354)
- serA (D-3-phosphoglycerate dehydrogenase (EC 1.1.1.95)): 6 of 9 genomes (HI0465, MS1743, PM1671, Asuc_1869, HAPS_1043, NT05HA_2355)
- folD (Methylenetetrahydrofolate dehydrogenase (NADP+) (EC 1.5.1.5) / Methenyltetrahydrofolate cyclohydrolase (EC 3.5.4.9)): 6 of 9 genomes (HI0609, MS1852, PM1933, Asuc_0763, APP7_0956, NT05HA_1689)
- glyA (Serine hydroxymethyltransferase (EC 2.1.2.1)): 6 of 9 genomes (HI0889, HSM_0382, PM0225, Asuc_1360, APP7_0213, HAPS_0379)
- purN (Phosphoribosylglycinamide formyltransferase (EC 2.1.2.2)): 5 of 9 genomes (HI1428, MS0627, PM0020, Asuc_0730, NT05HA_1763)
- purD (Phosphoribosylamine-glycine ligase (EC 6.3.4.13)): 5 of 9 genomes (HI0888, HSM_0383, PM0224, APP7_1231, HAPS_1379)
- purM (Phosphoribosylformylglycinamidine cyclo-ligase (EC 6.3.3.1)): 4 of 9 genomes (MS0626, HD0561, PM0021, HAPS_0920)
- xanP (Xanthine permease): 3 of 9 genomes (MS0575, HD1811, APP7_1137)
- dcaA (Predicted sulfatase): 2 of 9 genomes (HSM_0384, PM0223)
- ansB (L-asparaginase (EC 3.5.1.1)): 2 of 9 genomes (APP7_0700, HAPS_0495)
- HI1429 (Phosphoribosylformylglycinamidine cyclo-ligase (EC 6.3.3.1)): 1 of 9 genomes (HI1429)
